superpathway of fatty acids biosynthesis (E. coli)

Source: MetaCyc pathway diagram

Processes:
1. acetyl-CoA + a malonyl-[acp] + H+ => coenzyme A + an acetoacetyl-[acp] + CO2
   catalysed by: FabY; Fas; KAS III; KASIII (inhibited by an acyl-[acyl-carrier protein], thiolactomycin)
2. an acetoacetyl-[acp] + H+ + NADPH => a (3R)-3-hydroxybutanoyl-[acp] + NADP+
   catalysed by: YKL055C; fatty acid synthase, α subunit; fatty acid synthase; Fas; 3-oxoacyl-[acyl-carrier-protein] reductase, chloroplastic
3. a (3R)-3-hydroxybutanoyl-[acp] => a (2E)-but-2-enoyl-[acp] + H2O
   catalysed by: fatty acid synthase; Fas; fatty acid synthase, β subunit; YHR067W [mitochondrion]; FabZ
4. NADH + H+ + a (2E)-but-2-enoyl-[acp] => a butanoyl-[acp] + NAD+
   catalysed by: Fas; enoyl-[acyl-carrier-protein] reductase [NADH], chloroplastic
5. a malonyl-[acp] + a butanoyl-[acp] + H+ => a 3-oxohexanoyl-[acp] + CO2 + acyl-carrier protein
   catalysed by: 3-oxoacyl-[acyl-carrier-protein] synthase I, chloroplastic; Fas; YER061C; KASI
6. H+ + NADPH + a 3-oxohexanoyl-[acp] => a (3R)-3-hydroxyhexanoyl-[acp] + NADP+
   catalysed by: 3-oxoacyl-[acyl-carrier-protein] reductase, chloroplastic; Fas
7. a (3R)-3-hydroxyhexanoyl-[acp] => H2O + a (2E)-hex-2-enoyl-[acp]
   catalysed by: fatty acid synthase; 3-hydroxyacyl-[acp] dehydrase; FabZ; fatty acid synthase, β subunit; Fas
8. H+ + NADH + a (2E)-hex-2-enoyl-[acp] => a hexanoyl-[acp] + NAD+
   catalysed by: Fas; enoyl-[acyl-carrier-protein] reductase [NADH], chloroplastic
9. a hexanoyl-[acp] + H+ + a malonyl-[acp] => acyl-carrier protein + CO2 + a 3-oxooctanoyl-[acp]
   catalysed by: Fas; 3-oxoacyl-[acyl-carrier-protein] synthase I, chloroplastic; KASI
10. NADPH + a 3-oxooctanoyl-[acp] + H+ => a (3R)-3-hydroxyoctanoyl-[acp] + NADP+
   catalysed by: Fas; 3-oxoacyl-[acyl-carrier-protein] reductase, chloroplastic
11. a (3R)-3-hydroxyoctanoyl-[acp] => a (2E)-oct-2-enoyl-[acp] + H2O
   catalysed by: FabZ; Fas; fatty acid synthase, β subunit; 3-hydroxyacyl-[acp] dehydrase; fatty acid synthase
12. NADH + a (2E)-oct-2-enoyl-[acp] + H+ => NAD+ + an octanoyl-[acp]
   catalysed by: Fas; enoyl-[acyl-carrier-protein] reductase [NADH], chloroplastic
13. H+ + a malonyl-[acp] + an octanoyl-[acp] => acyl-carrier protein + a 3-oxodecanoyl-[acp] + CO2
   catalysed by: 3-oxoacyl-[acyl-carrier-protein] synthase I, chloroplastic; KASI; Fas
14. a 3-oxodecanoyl-[acp] + NADPH + H+ => NADP+ + a (3R)-3-hydroxydecanoyl-[acp]
   catalysed by: 3-oxoacyl-[acyl-carrier-protein] reductase, chloroplastic; Fas
15. a (3R)-3-hydroxydecanoyl-[acp] => H2O + a (2E)-dec-2-enoyl-[acp]
   catalysed by: FabN; Fas; 3-hydroxyacyl-[acp] dehydrase; fatty acid synthase; FabA; FabZ; fatty acid synthase, β subunit
16. a (2E)-dec-2-enoyl-[acp] <=> a (3Z)-dec-3-enoyl-[acp]
   catalysed by: FabM; FabX; FabA; FabN
17. H+ + a malonyl-[acp] + a (3Z)-dec-3-enoyl-[acp] => a (5Z)-3-oxododec-5-enoyl-[acp] + acyl-carrier protein + CO2
   catalysed by: KASI; FabO; FabF
18. NADPH + a (5Z)-3-oxododec-5-enoyl-[acp] + H+ => a (3R,5Z)-3-hydroxydodec-5-enoyl-[acp] + NADP+
19. a (3R,5Z)-3-hydroxydodec-5-enoyl-[acp] => a (3E,5Z)-dodeca-3,5-dienoyl-[acp] + H2O
   catalysed by: FabZ
20. H+ + a (3E,5Z)-dodeca-3,5-dienoyl-[acp] + NADH => NAD+ + a (5Z)-dodec-5-enoyl-[acp]
21. a malonyl-[acp] + H+ + a (5Z)-dodec-5-enoyl-[acp] => a (7Z)-3-oxotetradec-7-enoyl-[acp] + acyl-carrier protein + CO2
   catalysed by: KASI
22. a (7Z)-3-oxotetradec-7-enoyl-[acp] + NADPH + H+ => a (3R,7Z)-3-hydroxytetradec-7-enoyl-[acp] + NADP+
23. a (3R,7Z)-3-hydroxytetradec-7-enoyl-[acp] => H2O + a (2E,7Z)-tetradeca-2,7-dienoyl-[acp]
   catalysed by: FabZ
24. NADH + H+ + a (2E,7Z)-tetradeca-2,7-dienoyl-[acp] => NAD+ + a (7Z)-tetradec-7-enoyl-[acp]
25. a malonyl-[acp] + H+ + a (7Z)-tetradec-7-enoyl-[acp] => acyl-carrier protein + CO2 + a (9Z)-3-oxohexadec-9-enoyl-[acp]
   catalysed by: KASI
26. H+ + NADPH + a (9Z)-3-oxohexadec-9-enoyl-[acp] => a (3R,9Z)-3-hydroxyhexadec-9-enoyl-[acp] + NADP+
27. a (3R,9Z)-3-hydroxyhexadec-9-enoyl-[acp] => H2O + a (2E,9Z)-hexadeca-2,9-dienoyl-[acp]
   catalysed by: FabZ
28. NADH + H+ + a (2E,9Z)-hexadeca-2,9-dienoyl-[acp] => NAD+ + a palmitoleoyl-[acp]
29. a palmitoleoyl-[acp] + H2O => palmitoleate + acyl-carrier protein + H+
   catalysed by: TesA; acyl-[acp] thioesterase [plastid]
30. a palmitoleoyl-[acp] + H+ + a malonyl-[acp] => acyl-carrier protein + an (11Z)-3-oxooctadec-11-enoyl-[acp] + CO2
   catalysed by: KASII
31. a dodecanoyl-[acp] + a malonyl-[acp] + H+ => CO2 + a 3-oxotetradecanoyl-[acp] + acyl-carrier protein
   catalysed by: 3-oxoacyl-[acyl-carrier-protein] synthase I, chloroplastic; KASI; Fas
32. H+ + NADPH + a 3-oxotetradecanoyl-[acp] => a (3R)-3-hydroxytetradecanoyl-[acp] + NADP+
   catalysed by: Fas; 3-oxoacyl-[acyl-carrier-protein] reductase, chloroplastic
33. a (3R)-3-hydroxytetradecanoyl-[acp] => a (2E)-tetradec-2-enoyl-[acp] + H2O
   catalysed by: fatty acid synthase, β subunit; 3-hydroxyacyl-[acp] dehydrase; Fas; fatty acid synthase; FabZ
34. NADH + H+ + a (2E)-tetradec-2-enoyl-[acp] => a myristoyl-[acp] + NAD+
   catalysed by: Fas; enoyl-[acyl-carrier-protein] reductase [NADH], chloroplastic
35. a malonyl-[acp] + a myristoyl-[acp] + H+ => acyl-carrier protein + a 3-oxohexadecanoyl-[acp] + CO2
   catalysed by: 3-oxoacyl-[acyl-carrier-protein] synthase I, chloroplastic; KASI; Fas
36. NADPH + a 3-oxohexadecanoyl-[acp] + H+ => NADP+ + a (3R)-3-hydroxyhexadecanoyl-[acp]
   catalysed by: 3-oxoacyl-[acyl-carrier-protein] reductase, chloroplastic; Fas
37. a (3R)-3-hydroxyhexadecanoyl-[acp] => a (2E)-hexadec-2-enoyl-[acp] + H2O
   catalysed by: fatty acid synthase; Fas; fatty acid synthase, β subunit; FabZ
38. NADH + H+ + a (2E)-hexadec-2-enoyl-[acp] => NAD+ + a palmitoyl-[acp]
   catalysed by: enoyl-[acyl-carrier-protein] reductase [NADH], chloroplastic; Fas
39. a palmitoyl-[acp] + H2O => acyl-carrier protein + palmitate + H+
   catalysed by: fatty acid synthase
40. H2O + a dodecanoyl-[acp] => acyl-carrier protein + H+ + laurate
41. a [carboxyl-carrier protein dimer]-N6-carboxybiotinyl-L-lysine + acetyl-CoA => a [biotin carboxyl-carrier-protein dimer]-N6-biotinyl-L-lysine + malonyl-CoA
   catalysed by: acyl CoA carboxylase holoenzyme (acyl CoA carboxylase biotin carboxylase subunit, acyl CoA carboxylase carboxyltransferase subunit, acyl CoA carboxylase biotin carboxyl carrier protein subunit); acetyl-CoA carboxyltransferase (AccD, AccA) (inhibited by dethiobiotin, a pyrrolidine dione, an acyl-[acyl-carrier protein], moiramide B); acyl CoA carboxylase (AccB, PccB, AccC) (needs or is activated by Mg2+) (inhibited by (R)-methylmalonyl-CoA, malonyl-CoA, coenzyme A, succinyl-CoA); acetyl-CoA carboxyltransferase (AccA, AccD); acetyl-CoA carboxylase 2; acetyl-CoA carboxylase 1; acetyl-CoA carboxyltransferase (acetyl-CoA carboxyltransferase β subunit, At2g38040); acetyl-/propionyl-coenzyme A carboxylase (AccA3, AccD6)
42. malonyl-CoA + acyl-carrier protein => a malonyl-[acp] + coenzyme A
   catalysed by: fatty acid synthase, β subunit; [acyl-carrier protein] S-malonyltransferase; fatty acid synthase; FabD (inhibited by a malonyl-[acp], iodoacetamide, N-ethylmaleimide, acetyl-CoA, p-chloromercuribenzoate, coenzyme A); YOR221C; MCT [membrane]; malonyl-CoA:ACP transacylase; FabD
43. NADH + H+ + a (2E)-dec-2-enoyl-[acp] => NAD+ + a decanoyl-[acp]
   catalysed by: Fas; enoyl-[acyl-carrier-protein] reductase [NADH], chloroplastic
44. a decanoyl-[acp] + H+ + a malonyl-[acp] => a 3-oxododecanoyl-[acp] + CO2 + acyl-carrier protein
   catalysed by: 3-oxoacyl-[acyl-carrier-protein] synthase I, chloroplastic; Fas; KASI
45. H+ + a 3-oxododecanoyl-[acp] + NADPH => NADP+ + a (3R)-3-hydroxydodecanoyl-[acp]
   catalysed by: 3-oxoacyl-[acyl-carrier-protein] reductase, chloroplastic; Fas
46. a (3R)-3-hydroxydodecanoyl-[acp] => H2O + a (2E)-dodec-2-enoyl-[acp]
   catalysed by: 3-hydroxyacyl-[acp] dehydrase; fatty acid synthase, β subunit; fatty acid synthase; FabZ; FabQ; Fas
47. H+ + NADH + a (2E)-dodec-2-enoyl-[acp] => NAD+ + a dodecanoyl-[acp]
   catalysed by: enoyl-[acyl-carrier-protein] reductase [NADH], chloroplastic; Fas
48. an (11Z)-3-oxooctadec-11-enoyl-[acp] + NADPH + H+ => a (3R,11Z)-3-hydroxyoctadec-11-enoyl-[acp] + NADP+
49. a (3R,11Z)-3-hydroxyoctadec-11-enoyl-[acp] => H2O + a (2E,11Z)-octadeca-2,11-dienoyl-[acp]
   catalysed by: FabZ
50. a (2E,11Z)-octadeca-2,11-dienoyl-[acp] + NADH + H+ => a cis-vaccenoyl-[acp] + NAD+
   catalysed by: FabI
51. palmitate + coenzyme A + ATP => diphosphate + AMP + palmitoyl-CoA
   catalysed by: long-chain-fatty-acid--CoA ligase 1; FATP-2 [peroxisomal membrane]
52. ATP + laurate + coenzyme A => lauroyl-CoA + diphosphate + AMP
53. H2O [outer membrane-bounded periplasmic space] + a cis-vaccenoyl-[acp] [outer membrane-bounded periplasmic space] => acyl-carrier protein [outer membrane-bounded periplasmic space] + H+ [outer membrane-bounded periplasmic space] + cis-vaccenate [outer membrane-bounded periplasmic space]
   catalysed by: TesA

Identifier: PWY-6285
